Relations of Homo sapiens PSMA1 in Comparative Toxicogenomics Database, through Pathway Commons
Pathway Commons computed the links between genes from records about chemicals. Many just mean that two genes share a chemical or a treatment in the cited papers.

PSMA1 has its expression controlled by INS [PMID 28628672].
PSMA1 has its state changed by AQP7 [PMID 11972053, 19349280, 32406909]; AQP9 [PMID 11972053, 19341753, 19349280, 32406909]; AS3MT [PMID 19349280, 28537708, 32406909]; CTSL [PMID 19349280, 23968587, 32406909]; GSTO1 [PMID 16930657, 19349280, 32406909]; PNP [PMID 12928150, 19248796, 19349280, 32406909]; SLCO1B1 [PMID 16479312, 19349280, 32406909].
PSMA1 is affected by (+)-catechin [PMID 24763279]; (Z)-3-butylidenephthalide [PMID 23770345]; 2,3,7,8-tetrachlorodibenzodioxine [PMID 19684285]; 3-isobutyl-1-methyl-7H-xanthine [PMID 28628672]; Aflatoxin B2 alpha [PMID 30157460]; Arsenic Trioxide [PMID 20458559]; Bisphenol B [PMID 34186270]; FR900359 [PMID 37730182]; Glucose [PMID 22314686]; N-benzyloxycarbonyl-L-leucyl-L-leucyl-L-leucinal [PMID 31806706]; aflatoxin B1 [PMID 27153756, 30157460]; all-trans-retinoic acid [PMID 17098229]; aristolochic acid A [PMID 33212167]; arsenite(3-) [PMID 19349280, 32406909]; benzatropine [PMID 34122009]; benzo[a]pyrene [PMID 27901495]; bisphenol A [PMID 29275510, 31675489, 37567409]; bisphenol F [PMID 28628672]; cyclosporin A [PMID 20106945]; deguelin [PMID 33512557]; dexamethasone [PMID 28628672]; diallyl trisulfide [PMID 19550292]; dicrotophos [PMID 28302478]; disodium selenite [PMID 18175754]; doxorubicin [PMID 17346995].
PSMA1 is affected by fenpyroximate [PMID 33512557]; indometacin [PMID 28628672]; isotretinoin [PMID 20436886]; ivermectin [PMID 32959892]; microcystin RR [PMID 19111056]; picoxystrobin [PMID 33512557]; polycyclic arene [PMID 22579512]; tamoxifen [PMID 17098229]; triterpene [PMID 18422750]; valproic acid [PMID 29154799].
PSMA1 is in a complex with G3BP1; TXNL1.